Capuani2015 - Binding of Cbl and Gbr2 to EGFR (Multisite Phosphorylation Model - MPM) (BioModels BIOMD0000000594)

Organism: Homo sapiens
Publication: PMID 26264748
Annotated as: GO:0007173

Publication: Quantitative analysis reveals how EGFR activation and downregulation are coupled in normal but not in cancer cells. | Capuani F, Conte A, Argenzio E, Marchetti L, Priami C, Polo S, Di Fiore PP, Sigismund S, Ciliberto A | Nature communications , 8/ 2015 , Volume 6 , pages: 7999 , PubMed ID: 26264748 | IFOM, Fondazione Istituto FIRC di Oncologia Molecolare, Via Adamello 16, Milan 20139, Italy. | Ubiquitination of the epidermal growth factor receptor (EGFR) that occurs when Cbl and Grb2 bind to three phosphotyrosine residues (pY1045, pY1068 and pY1086) on the receptor displays a sharp threshold effect as a function of EGF concentration. Here we use a simple modelling approach together with experiments to show that the establishment of the threshold requires both the multiplicity of binding sites and cooperative binding of Cbl and Grb2 to the EGFR. While the threshold is remarkably robust, a more sophisticated model predicted that it could be modulated as a function of EGFR levels on the cell surface. We confirmed experimentally that the system has evolved to perform optimally at physiological levels of EGFR. As a consequence, this system displays an intrinsic weakness that causes--at the supraphysiological levels of receptor and/or ligand associated with cancer--uncoupling of the mechanisms leading to signalling through phosphorylation and attenuation through ubiquitination.

Compartments: cell (size 1)

Species
- Cbl: initial 2.80975e-05; UniProt P22681 CBL
- Grb2: initial 3.30539; UniProt P62993 GRB2
- CG: initial 0.0146119; UniProt P22681 CBL; UniProt P62993 GRB2
- Tyr
- Ub
- TyrNorm
- UbNorm
- EGFR_00UU: initial 0.833; UniProt P00533 EGFR
- EGFR_10UU: initial 0
- EGFR_10CU: initial 0
- EGFR_10LU: initial 0
- EGFR_01UU: initial 0
- EGFR_01UG: initial 0
- EGFR_01UL: initial 0
- EGFR_11UU: initial 0
- EGFR_11CU: initial 0
- EGFR_11LU: initial 0
- EGFR_11UG: initial 0
- EGFR_11UL: initial 0
- EGFR_11CG: initial 0
- EGFR_11CC: initial 0
- EGFR_11LG: initial 0
- EGFR_02UU: initial 0
- EGFR_02UG: initial 0
- EGFR_02UL: initial 0
- EGFR_12UU: initial 0
- EGFR_12CU: initial 0
- EGFR_12LU: initial 0
- EGFR_12UG: initial 0
- EGFR_12UL: initial 0
- EGFR_12CG: initial 0
- EGFR_12CC: initial 0
- EGFR_12LG: initial 0

Reactions
1. EGFR_10UU has site Y1045 dephosphorylated: EGFR_10UU <=> EGFR_00UU
   modifier: EGFR_10UU
   rate = kptp * EGFR_10UU
2. EGFR_01UU has site Y1068/Y1086 dephosphorylated: EGFR_01UU <=> EGFR_00UU
   modifier: EGFR_01UU
   rate = kptp68 * EGFR_01UU
3. EGFR_11UU has site Y1045 dephosphorylated: EGFR_11UU <=> EGFR_01UU
   modifier: EGFR_11UU
   rate = kptp * EGFR_11UU
4. EGFR_11UU has site Y1068/Y1086 dephosphorylated: EGFR_11UU <=> EGFR_10UU
   modifier: EGFR_11UU
   rate = kptp68 * EGFR_11UU
5. EGFR_11CU has site Y1068/Y1086 dephosphorylated: EGFR_11CU <=> EGFR_10CU
   modifier: EGFR_11CU
   rate = kptp68 * EGFR_11CU
6. EGFR_11LU has site Y1068/Y1086 dephosphorylated: EGFR_11LU <=> EGFR_10LU
   modifier: EGFR_11LU
   rate = kptp68 * EGFR_11LU
7. EGFR_11UG has site Y1045 dephosphorylated: EGFR_11UG <=> EGFR_01UG
   modifier: EGFR_11UG
   rate = kptp * EGFR_11UG
8. EGFR_11UL has site Y1045 dephosphorylated: EGFR_11UL <=> EGFR_01UL
   modifier: EGFR_11UL
   rate = kptp * EGFR_11UL
9. EGFR_02UU has site Y1068/Y1086 dephosphorylated: EGFR_02UU <=> EGFR_01UU
   modifier: EGFR_02UU
   rate = 2 * kptp68 * EGFR_02UU
10. EGFR_02UG has site Y1068/Y1-86 dephosphorylated: EGFR_02UG <=> EGFR_01UG
   modifier: EGFR_02UG
   rate = kptp68 * EGFR_02UG
11. EGFR_02UL has site Y1068/Y1-86 dephosphorylated: EGFR_02UL <=> EGFR_01UL
   modifier: EGFR_02UL
   rate = kptp68 * EGFR_02UL
12. EGFR_12UU has site Y1045 dephosphorylated: EGFR_12UU <=> EGFR_02UU
   modifier: EGFR_12UU
   rate = kptp * EGFR_12UU
13. EGFR_12UU has site Y1068/Y1086 dephosphorylated: EGFR_12UU <=> EGFR_11UU
   modifier: EGFR_12UU
   rate = 2 * kptp68 * EGFR_12UU
14. EGFR_12CU has site Y1068/Y1086 dephosphorylated: EGFR_12CU <=> EGFR_11CU
   modifier: EGFR_12CU
   rate = 2 * kptp68 * EGFR_12CU
15. EGFR_12LU has site Y1068/Y1086 dephosphorylated: EGFR_12LU <=> EGFR_11LU
   modifier: EGFR_12LU
   rate = 2 * kptp68 * EGFR_12LU
16. EGFR_12UG has site Y1045 dephosphorylated: EGFR_12UG <=> EGFR_02UG
   modifier: EGFR_12UG
   rate = kptp * EGFR_12UG
17. EGFR_12UG has site Y1068/Y1-86 dephosphorylated: EGFR_12UG <=> EGFR_11UG
   modifier: EGFR_12UG
   rate = kptp68 * EGFR_12UG
18. EGFR_12UL has site Y1045 dephosphorylated: EGFR_12UL <=> EGFR_02UL
   modifier: EGFR_12UL
   rate = kptp * EGFR_12UL
19. EGFR_12UL has site Y1068/Y1-86 dephosphorylated: EGFR_12UL <=> EGFR_11UL
   modifier: EGFR_12UL
   rate = kptp68 * EGFR_12UL
20. EGFR_12CG has site Y1068/Y1-86 dephosphorylated: EGFR_12CG <=> EGFR_11CG
   modifier: EGFR_12CG
   rate = kptp68 * EGFR_12CG
21. EGFR_12CC has site Y1068/Y1-86 dephosphorylated: EGFR_12CC <=> EGFR_11CC
   modifier: EGFR_12CC
   rate = kptp68 * EGFR_12CC
22. EGFR_12LG has site Y1068/Y1-86 dephosphorylated: EGFR_12LG <=> EGFR_11LG
   modifier: EGFR_12LG
   rate = kptp68 * EGFR_12LG
23. EGFR_00UU has site Y1045 phosphorylated: EGFR_00UU <=> EGFR_10UU
   modifier: EGFR_00UU
   rate = kkin * EGFR_00UU
24. EGFR_00UU has site Y1068/Y1086 phosphorylated: EGFR_00UU <=> EGFR_01UU
   modifier: EGFR_00UU
   rate = 2 * kkin68 * EGFR_00UU
25. EGFR_10UU has site Y1068/Y1086 phosphorylated: EGFR_10UU <=> EGFR_11UU
   modifier: EGFR_10UU
   rate = 2 * kkin68 * EGFR_10UU
26. EGFR_10CU has site Y1068/Y1086 phosphorylated: EGFR_10CU <=> EGFR_11CU
   modifier: EGFR_10CU
   rate = 2 * kkin68 * EGFR_10CU
27. EGFR_10LU has site Y1068/Y1086 phosphorylated: EGFR_10LU <=> EGFR_11LU
   modifier: EGFR_10LU
   rate = 2 * kkin68 * EGFR_10LU
28. EGFR_01UU has site Y1045 phosphorylated: EGFR_01UU <=> EGFR_11UU
   modifier: EGFR_01UU
   rate = kkin * EGFR_01UU
29. EGFR_01UU has site Y1068/Y1086 phosphorylated: EGFR_01UU <=> EGFR_02UU
   modifier: EGFR_01UU
   rate = kkin68 * EGFR_01UU
30. EGFR_01UG has site Y1045 phosphorylated: EGFR_01UG <=> EGFR_11UG
   modifier: EGFR_01UG
   rate = kkin * EGFR_01UG
31. EGFR_01UG has site Y1068/Y1086 phosphorylated: EGFR_01UG <=> EGFR_02UG
   modifier: EGFR_01UG
   rate = kkin68 * EGFR_01UG
32. EGFR_01UL has site Y1045 phosphorylated: EGFR_01UL <=> EGFR_11UL
   modifier: EGFR_01UL
   rate = kkin * EGFR_01UL
33. EGFR_01UL has site Y1068/Y1086 phosphorylated: EGFR_01UL <=> EGFR_02UL
   modifier: EGFR_01UL
   rate = kkin68 * EGFR_01UL
34. EGFR_11UU has site Y1068/Y1086 phosphorylated: EGFR_11UU <=> EGFR_12UU
   modifier: EGFR_11UU
   rate = kkin68 * EGFR_11UU
35. EGFR_11CU has site Y1068/Y1086 phosphorylated: EGFR_11CU <=> EGFR_12CU
   modifier: EGFR_11CU
   rate = kkin68 * EGFR_11CU
36. EGFR_11LU has site Y1068/Y1086 phosphorylated: EGFR_11LU <=> EGFR_12LU
   modifier: EGFR_11LU
   rate = kkin68 * EGFR_11LU
37. EGFR_11UG has site Y1068/Y1086 phosphorylated: EGFR_11UG <=> EGFR_12UG
   modifier: EGFR_11UG
   rate = kkin68 * EGFR_11UG
38. EGFR_11UL has site Y1068/Y1086 phosphorylated: EGFR_11UL <=> EGFR_12UL
   modifier: EGFR_11UL
   rate = kkin68 * EGFR_11UL
39. EGFR_11CG has site Y1068/Y1086 phosphorylated: EGFR_11CG <=> EGFR_12CG
   modifier: EGFR_11CG
   rate = kkin68 * EGFR_11CG
40. EGFR_11CC has site Y1068/Y1086 phosphorylated: EGFR_11CC <=> EGFR_12CC
   modifier: EGFR_11CC
   rate = kkin68 * EGFR_11CC
41. EGFR_11LG has site Y1068/Y1086 phosphorylated: EGFR_11LG <=> EGFR_12LG
   modifier: EGFR_11LG
   rate = kkin68 * EGFR_11LG
42. EGFR_02UU has site Y1045 phosphorylated: EGFR_02UU <=> EGFR_12UU
   modifier: EGFR_02UU
   rate = kkin * EGFR_02UU
43. EGFR_02UG has site Y1045 phosphorylated: EGFR_02UG <=> EGFR_12UG
   modifier: EGFR_02UG
   rate = kkin * EGFR_02UG
44. EGFR_02UL has site Y1045 phosphorylated: EGFR_02UL <=> EGFR_12UL
   modifier: EGFR_02UL
   rate = kkin * EGFR_02UL
45. Cbl and Grb2  bind yielding  CG: Cbl + Grb2 <=> CG
   modifiers: Cbl, Grb2
   rate = kbcg * Cbl * Grb2
46. CG  dissociates to  Cbl and Grb2: CG <=> Cbl + Grb2
   modifier: CG
   rate = kucg * CG
47. Cbl and EGFR_10UU  bind yielding  EGFR_10CU: Cbl + EGFR_10UU <=> EGFR_10CU
   modifiers: Cbl, EGFR_10UU
   rate = kb45 * Cbl * EGFR_10UU
48. EGFR_10CU  dissociates to  Cbl and EGFR_10UU: EGFR_10CU <=> Cbl + EGFR_10UU
   modifier: EGFR_10CU
   rate = ku45 * EGFR_10CU
49. CG and EGFR_10UU  bind yielding  EGFR_10LU: CG + EGFR_10UU <=> EGFR_10LU
   modifiers: CG, EGFR_10UU
   rate = kb45 * CG * EGFR_10UU
50. EGFR_10LU  dissociates to  CG and EGFR_10UU: EGFR_10LU <=> CG + EGFR_10UU
   modifier: EGFR_10LU
   rate = ku45 * EGFR_10LU
51. Grb2 and EGFR_10CU  bind yielding  EGFR_10LU: Grb2 + EGFR_10CU <=> EGFR_10LU
   modifiers: Grb2, EGFR_10CU
   rate = kbcg * Grb2 * EGFR_10CU
52. EGFR_10LU  dissociates to  Grb2 and EGFR_10CU: EGFR_10LU <=> Grb2 + EGFR_10CU
   modifier: EGFR_10LU
   rate = kucg * EGFR_10LU
53. Grb2 and EGFR_01UU  bind yielding  EGFR_01UG: Grb2 + EGFR_01UU <=> EGFR_01UG
   modifiers: Grb2, EGFR_01UU
   rate = kb68 * Grb2 * EGFR_01UU
54. EGFR_01UG  dissociates to  Grb2 and EGFR_01UU: EGFR_01UG <=> Grb2 + EGFR_01UU
   modifier: EGFR_01UG
   rate = ku68 * EGFR_01UG
55. CG and EGFR_01UU  bind yielding  EGFR_01UL: CG + EGFR_01UU <=> EGFR_01UL
   modifiers: CG, EGFR_01UU
   rate = kb68 * CG * EGFR_01UU
56. EGFR_01UL  dissociates to  CG and EGFR_01UU: EGFR_01UL <=> CG + EGFR_01UU
   modifier: EGFR_01UL
   rate = ku68 * EGFR_01UL
57. Cbl and EGFR_01UG  bind yielding  EGFR_01UL: Cbl + EGFR_01UG <=> EGFR_01UL
   modifiers: Cbl, EGFR_01UG
   rate = kbcg * Cbl * EGFR_01UG
58. EGFR_01UL  dissociates to Cbl and EGFR_01UG: EGFR_01UL <=> Cbl + EGFR_01UG
   modifier: EGFR_01UL
   rate = kucg * EGFR_01UL
59. Cbl and EGFR_11UU  bind yielding  EGFR_11CU: Cbl + EGFR_11UU <=> EGFR_11CU
   modifiers: Cbl, EGFR_11UU
   rate = kb45 * Cbl * EGFR_11UU
60. EGFR_11CU  dissociates to  Cbl and EGFR_11UU: EGFR_11CU <=> Cbl + EGFR_11UU
   modifier: EGFR_11CU
   rate = ku45 * EGFR_11CU
61. CG and EGFR_11UU  bind yielding  EGFR_11LU: CG + EGFR_11UU <=> EGFR_11LU
   modifiers: CG, EGFR_11UU
   rate = kb45 * CG * EGFR_11UU
62. EGFR_11LU  dissociates to  CG and EGFR_11UU: EGFR_11LU <=> CG + EGFR_11UU
   modifier: EGFR_11LU
   rate = ku45 * EGFR_11LU
63. Grb2 and EGFR_11UU  bind yielding  EGFR_11UG: Grb2 + EGFR_11UU <=> EGFR_11UG
   modifiers: Grb2, EGFR_11UU
   rate = kb68 * Grb2 * EGFR_11UU
64. EGFR_11UG  dissociates to  Grb2 and EGFR_11UU: EGFR_11UG <=> Grb2 + EGFR_11UU
   modifier: EGFR_11UG
   rate = ku68 * EGFR_11UG
65. CG and EGFR_11UU  bind yielding  EGFR_11UL: CG + EGFR_11UU <=> EGFR_11UL
   modifiers: CG, EGFR_11UU
   rate = kb68 * CG * EGFR_11UU
66. EGFR_11UL  dissociates to  CG and EGFR_11UU: EGFR_11UL <=> CG + EGFR_11UU
   modifier: EGFR_11UL
   rate = ku68 * EGFR_11UL
67. Grb2 and EGFR_11CU  bind yielding  EGFR_11LU: Grb2 + EGFR_11CU <=> EGFR_11LU
   modifiers: Grb2, EGFR_11CU
   rate = kbcg * Grb2 * EGFR_11CU
68. EGFR_11LU  dissociates to  Grb2 and EGFR_11CU: EGFR_11LU <=> Grb2 + EGFR_11CU
   modifier: EGFR_11LU
   rate = kucg * EGFR_11LU
69. Grb2 and EGFR_11CU  bind yielding  EGFR_11CG: Grb2 + EGFR_11CU <=> EGFR_11CG
   modifiers: Grb2, EGFR_11CU
   rate = kb68 * Grb2 * EGFR_11CU
70. EGFR_11CG  dissociates to  Grb2 and EGFR_11CU: EGFR_11CG <=> Grb2 + EGFR_11CU
   modifier: EGFR_11CG
   rate = ku68 * EGFR_11CG
71. Grb2 and EGFR_11LU  bind yielding  EGFR_11LG: Grb2 + EGFR_11LU <=> EGFR_11LG
   modifiers: Grb2, EGFR_11LU
   rate = kb68 * Grb2 * EGFR_11LU
72. EGFR_11LG  dissociates to  Grb2 and EGFR_11LU: EGFR_11LG <=> Grb2 + EGFR_11LU
   modifier: EGFR_11LG
   rate = ku68 * EGFR_11LG
73. EGFR_11LU  transforms in (singly-bound -> doubly-bound)  EGFR_11CC: EGFR_11LU <=> EGFR_11CC
   modifier: EGFR_11LU
   rate = kb68P * EGFR_11LU
74. EGFR_11CC  tranforms in (doubly-bound -> singly-bound)  EGFR_11LU: EGFR_11CC <=> EGFR_11LU
   modifier: EGFR_11CC
   rate = ku68M * EGFR_11CC
75. Cbl and EGFR_11UG  bind yielding  EGFR_11CG: Cbl + EGFR_11UG <=> EGFR_11CG
   modifiers: Cbl, EGFR_11UG
   rate = kb45 * Cbl * EGFR_11UG
76. EGFR_11CG  dissociates to  Cbl and EGFR_11UG: EGFR_11CG <=> Cbl + EGFR_11UG
   modifier: EGFR_11CG
   rate = ku45 * EGFR_11CG
77. CG and EGFR_11UG  bind yielding  EGFR_11LG: CG + EGFR_11UG <=> EGFR_11LG
   modifiers: CG, EGFR_11UG
   rate = kb45 * CG * EGFR_11UG
78. EGFR_11LG  dissociates to  CG and EGFR_11UG: EGFR_11LG <=> CG + EGFR_11UG
   modifier: EGFR_11LG
   rate = ku45 * EGFR_11LG
79. Cbl and EGFR_11UG  bind yielding  EGFR_11UL: Cbl + EGFR_11UG <=> EGFR_11UL
   modifiers: Cbl, EGFR_11UG
   rate = kbcg * Cbl * EGFR_11UG
80. EGFR_11UL  dissociates to Cbl and EGFR_11UG: EGFR_11UL <=> Cbl + EGFR_11UG
   modifier: EGFR_11UL
   rate = kucg * EGFR_11UL
81. EGFR_11UL  transforms in (singly-bound -> doubly-bound)  EGFR_11CC: EGFR_11UL <=> EGFR_11CC
   modifier: EGFR_11UL
   rate = kb45P * EGFR_11UL
82. EGFR_11CC  tranforms in (doubly-bound -> singly-bound)  EGFR_11UL: EGFR_11CC <=> EGFR_11UL
   modifier: EGFR_11CC
   rate = ku45M * EGFR_11CC
83. EGFR_11CG  transforms in (Cbl bind Grb2 directly)  EGFR_11CC: EGFR_11CG <=> EGFR_11CC
   modifier: EGFR_11CG
   rate = kbcgP * EGFR_11CG
84. EGFR_11CC  tranforms in (Cbl-Grb2 loose direct binding, but stay bound to EGFR)  EGFR_11CG: EGFR_11CC <=> EGFR_11CG
   modifier: EGFR_11CC
   rate = kucgM * EGFR_11CC
85. Grb2 and EGFR_11CG  bind yielding  EGFR_11LG: Grb2 + EGFR_11CG <=> EGFR_11LG
   modifiers: Grb2, EGFR_11CG
   rate = kbcg * Grb2 * EGFR_11CG
86. EGFR_11LG  dissociates to  Grb2 and EGFR_11CG: EGFR_11LG <=> Grb2 + EGFR_11CG
   modifier: EGFR_11LG
   rate = kucg * EGFR_11LG
87. Grb2 and EGFR_02UU  bind yielding  EGFR_02UG: Grb2 + EGFR_02UU <=> EGFR_02UG
   modifiers: Grb2, EGFR_02UU
   rate = 2 * kb68 * Grb2 * EGFR_02UU
88. EGFR_02UG  dissociates to  Grb2 and EGFR_02UU: EGFR_02UG <=> Grb2 + EGFR_02UU
   modifier: EGFR_02UG
   rate = ku68 * EGFR_02UG
89. CG and EGFR_02UU  bind yielding  EGFR_02UL: CG + EGFR_02UU <=> EGFR_02UL
   modifiers: CG, EGFR_02UU
   rate = 2 * kb68 * CG * EGFR_02UU
90. EGFR_02UL  dissociates to  CG and EGFR_02UU: EGFR_02UL <=> CG + EGFR_02UU
   modifier: EGFR_02UL
   rate = ku68 * EGFR_02UL
91. Cbl and EGFR_02UG  bind yielding  EGFR_02UL: Cbl + EGFR_02UG <=> EGFR_02UL
   modifiers: Cbl, EGFR_02UG
   rate = kbcg * Cbl * EGFR_02UG
92. EGFR_02UL  dissociates to Cbl and EGFR_02UG: EGFR_02UL <=> Cbl + EGFR_02UG
   modifier: EGFR_02UL
   rate = kucg * EGFR_02UL
93. Cbl and EGFR_12UU  bind yielding  EGFR_12CU: Cbl + EGFR_12UU <=> EGFR_12CU
   modifiers: Cbl, EGFR_12UU
   rate = kb45 * Cbl * EGFR_12UU
94. EGFR_12CU  dissociates to  Cbl and EGFR_12UU: EGFR_12CU <=> Cbl + EGFR_12UU
   modifier: EGFR_12CU
   rate = ku45 * EGFR_12CU
95. CG and EGFR_12UU  bind yielding  EGFR_12LU: CG + EGFR_12UU <=> EGFR_12LU
   modifiers: CG, EGFR_12UU
   rate = kb45 * CG * EGFR_12UU
96. EGFR_12LU  dissociates to  CG and EGFR_12UU: EGFR_12LU <=> CG + EGFR_12UU
   modifier: EGFR_12LU
   rate = ku45 * EGFR_12LU
97. Grb2 and EGFR_12UU  bind yielding  EGFR_12UG: Grb2 + EGFR_12UU <=> EGFR_12UG
   modifiers: Grb2, EGFR_12UU
   rate = 2 * kb68 * Grb2 * EGFR_12UU
98. EGFR_12UG  dissociates to  Grb2 and EGFR_12UU: EGFR_12UG <=> Grb2 + EGFR_12UU
   modifier: EGFR_12UG
   rate = ku68 * EGFR_12UG
99. CG and EGFR_12UU  bind yielding  EGFR_12UL: CG + EGFR_12UU <=> EGFR_12UL
   modifiers: CG, EGFR_12UU
   rate = 2 * kb68 * CG * EGFR_12UU
100. EGFR_12UL  dissociates to  CG and EGFR_12UU: EGFR_12UL <=> CG + EGFR_12UU
   modifier: EGFR_12UL
   rate = ku68 * EGFR_12UL
101. Grb2 and EGFR_12CU  bind yielding  EGFR_12LU: Grb2 + EGFR_12CU <=> EGFR_12LU
   modifiers: Grb2, EGFR_12CU
   rate = kbcg * Grb2 * EGFR_12CU
102. EGFR_12LU  dissociates to  Grb2 and EGFR_12CU: EGFR_12LU <=> Grb2 + EGFR_12CU
   modifier: EGFR_12LU
   rate = kucg * EGFR_12LU
103. Grb2 and EGFR_12CU  bind yielding  EGFR_12CG: Grb2 + EGFR_12CU <=> EGFR_12CG
   modifiers: Grb2, EGFR_12CU
   rate = 2 * kb68 * Grb2 * EGFR_12CU
104. EGFR_12CG  dissociates to  Grb2 and EGFR_12CU: EGFR_12CG <=> Grb2 + EGFR_12CU
   modifier: EGFR_12CG
   rate = ku68 * EGFR_12CG
105. Grb2 and EGFR_12LU  bind yielding  EGFR_12LG: Grb2 + EGFR_12LU <=> EGFR_12LG
   modifiers: Grb2, EGFR_12LU
   rate = 2 * kb68 * Grb2 * EGFR_12LU
106. EGFR_12LG  dissociates to  Grb2 and EGFR_12LU: EGFR_12LG <=> Grb2 + EGFR_12LU
   modifier: EGFR_12LG
   rate = ku68 * EGFR_12LG
107. EGFR_12LU  transforms in (singly-bound -> doubly-bound)  EGFR_12CC: EGFR_12LU <=> EGFR_12CC
   modifier: EGFR_12LU
   rate = 2 * kb68P * EGFR_12LU
108. EGFR_12CC  tranforms in (doubly-bound -> singly-bound)  EGFR_12LU: EGFR_12CC <=> EGFR_12LU
   modifier: EGFR_12CC
   rate = ku68M * EGFR_12CC
109. Cbl and EGFR_12UG  bind yielding  EGFR_12CG: Cbl + EGFR_12UG <=> EGFR_12CG
   modifiers: Cbl, EGFR_12UG
   rate = kb45 * Cbl * EGFR_12UG
110. EGFR_12CG  dissociates to  Cbl and EGFR_12UG: EGFR_12CG <=> Cbl + EGFR_12UG
   modifier: EGFR_12CG
   rate = ku45 * EGFR_12CG
111. CG and EGFR_12UG  bind yielding  EGFR_12LG: CG + EGFR_12UG <=> EGFR_12LG
   modifiers: CG, EGFR_12UG
   rate = kb45 * CG * EGFR_12UG
112. EGFR_12LG  dissociates to  CG and EGFR_12UG: EGFR_12LG <=> CG + EGFR_12UG
   modifier: EGFR_12LG
   rate = ku45 * EGFR_12LG
113. Cbl and EGFR_12UG  bind yielding  EGFR_12UL: Cbl + EGFR_12UG <=> EGFR_12UL
   modifiers: Cbl, EGFR_12UG
   rate = kbcg * Cbl * EGFR_12UG
114. EGFR_12UL  dissociates to Cbl and EGFR_12UG: EGFR_12UL <=> Cbl + EGFR_12UG
   modifier: EGFR_12UL
   rate = kucg * EGFR_12UL
115. EGFR_12UL  transforms in (singly-bound -> doubly-bound)  EGFR_12CC: EGFR_12UL <=> EGFR_12CC
   modifier: EGFR_12UL
   rate = kb45P * EGFR_12UL
116. EGFR_12CC  tranforms in (doubly-bound -> singly-bound)  EGFR_12UL: EGFR_12CC <=> EGFR_12UL
   modifier: EGFR_12CC
   rate = ku45M * EGFR_12CC
117. EGFR_12CG  transforms in (Cbl bind Grb2 directly)  EGFR_12CC: EGFR_12CG <=> EGFR_12CC
   modifier: EGFR_12CG
   rate = kbcgP * EGFR_12CG
118. EGFR_12CC  tranforms in (Cbl-Grb2 loose direct binding, but stay bound to EGFR)  EGFR_12CG: EGFR_12CC <=> EGFR_12CG
   modifier: EGFR_12CC
   rate = kucgM * EGFR_12CC
119. Grb2 and EGFR_12CG  bind yielding  EGFR_12LG: Grb2 + EGFR_12CG <=> EGFR_12LG
   modifiers: Grb2, EGFR_12CG
   rate = kbcg * Grb2 * EGFR_12CG
120. EGFR_12LG  dissociates to  Grb2 and EGFR_12CG: EGFR_12LG <=> Grb2 + EGFR_12CG
   modifier: EGFR_12LG
   rate = kucg * EGFR_12LG

Rules and equations
- kkin = kkinbase * Ltot^nH / (Ltot^nH + xT^nH)
- K45P = K45 / floc
- KcgP = Kcg / floc
- kkin68 = kkin
- kptp68 = kptp
- kb45 = ku45 / K45
- kb68 = kb45
- ku68 = ku45
- kbcg = kucg / Kcg
- ku45M = ku45
- kb45P = ku45M / K45P
- kb68P = kb45P
- ku68M = ku45M
- kucgM = kucg
- kbcgP = kucgM / KcgP
- Tyr = EGFR_10UU + EGFR_10CU + EGFR_10LU + 1 * (EGFR_01UU + EGFR_01UG + EGFR_01UL) + 2 * (EGFR_11UU + EGFR_11CU + EGFR_11LU + EGFR_11UG + EGFR_11UL + EGFR_11CG + EGFR_11CC + EGFR_11LG) + 2 * (EGFR_02UU + EGFR_02UG + EGFR_02UL) + 3 * (EGFR_12UU + EGFR_12CU + EGFR_12LU + EGFR_12UG + EGFR_12UL + EGFR_12CG + EGFR_12CC + EGFR_12LG)
- Ub = EGFR_11CC + EGFR_12CC + EGFR_10CU + EGFR_11CU + EGFR_12CU + EGFR_10LU + EGFR_11LU + EGFR_12LU + EGFR_11CG + EGFR_12CG + EGFR_11LG + EGFR_12LG
- TyrNorm = Tyr / PYMax
- UbNorm = Ub / (UbMax * CblFactor)

Parameters
Ltot = 0; RT = 0.833; CblT = 0.01464; Grb2T = 3.32; kptp = 0.016; kkinbase = 0.0759155; nH = 1.13; xT = 4.59181; K45 = 0.201361; Kcg = 0.006356; ku45 = 0.001011; kucg = 0.309271
PYMax = 2.27949; UbMax = 0.014306; floc = 20000; CblWT = 0.01464; CblFactor = 1